Reaction: Phosphatidylethanolamine(18:0/18:2(9Z,12Z)) + CoA = 1-octadecanoyl-sn-glycero-3-phosphoethanolamine + (9Z,12Z)-octadecadienoyl-CoA
Not balanced or not checked.
Compounds:
- Phosphatidylethanolamine(18:0/18:2(9Z,12Z)) (MNXM1093869; biggM:pe180182n6)
- CoA (MNXM727276; chebi:57287), C21H32N7O16P3S, charge -4, SMILES CC(C)(COP(=O)([O-])OP(=O)([O-])OC[C@H]1O[C@@H](N2C=NC3=C2N=CN=C3N)[C@H](O)[C@@H]1OP(=O)([O-])[O-])[C@@H](O)C(=O)NCCC(=O)NCCS
- 1-octadecanoyl-sn-glycero-3-phosphoethanolamine (MNXM722840; chebi:75036), C23H48NO7P, charge 0, SMILES CCCCCCCCCCCCCCCCCC(=O)OC[C@@H](O)COP(=O)([O-])OCC[NH3+]
- (9Z,12Z)-octadecadienoyl-CoA (MNXM735506; chebi:57383), C39H62N7O17P3S, charge -4, SMILES CCCCC/C=C\C/C=C\CCCCCCCC(=O)SCCNC(=O)CCNC(=O)[C@H](O)C(C)(C)COP(=O)([O-])OP(=O)([O-])OC[C@H]1O[C@@H](N2C=NC3=C2N=CN=C3N)[C@H](O)[C@@H]1OP(=O)([O-])[O-]

The same reaction in each source database:
- BiGG: Coenzyme A + Phosphatidylethanolamine(18:0/18:2(9Z,12Z)) = Linoleic coenzyme A + 1-Acyl-sn-glycero-3-phosphoethanolamine (n-C18:0)

Names: 2-lysophosphatidylethanolamine O-acyl transferase (18:0/18:2(9Z,12Z))

Source identifiers: BiGG LPEAT_STC_LNA_sn2_c
MetaNetX MNXR159431
